Relations of Homo sapiens GUCY1B1 in PhosphoSitePlus, through Pathway Commons

GUCY1B1 has its phosphorylation controlled by SRC [PMID 16079134, 18485089].
GUCY1B1 has its state changed by SRC [PMID 16079134, 18296501, 18485089].